# EHMT2-MECOM complex

Organism: Homo sapiens
Source: CORUM
Cell line: phoenix E cells
Purification: anti tag coimmunoprecipitation
Reference: PMID 18619962

Subunits (2):
- EHMT2 (euchromatic histone lysine methyltransferase 2): Histone-lysine N-methyltransferase EHMT2
- MECOM (MDS1 and EVI1 complex locus): Histone-lysine N-methyltransferase MECOM

Synonyms: EVI1-G9A complex; G9A-MECOM complex
Functions: histone H3K9 methyltransferase activity
